MNXR114767: dTDP-D-glucuronate:NAD+ oxidoreductase (decarboxylating)

Reaction: NADH (MNXM10) + CO2 (MNXM13) + dTDP-4-oxo-alpha-D-xylose (MNXM163798) + H(+) (MNXM1) = dTDP-D-glucuronate (MNXM737541) + NAD(+) (MNXM8)
Mass and charge balanced.
Compounds:
- NADH (MNXM10; chebi:57945), C21H27N7O14P2, charge -2, SMILES NC(=O)C1=CN([C@@H]2O[C@H](COP(=O)([O-])OP(=O)([O-])OC[C@H]3O[C@@H](N4C=NC5=C4N=CN=C5N)[C@H](O)[C@@H]3O)[C@@H](O)[C@H]2O)C=CC1
- CO2 (MNXM13; chebi:16526), CO2, charge 0, SMILES O=C=O
- dTDP-4-oxo-alpha-D-xylose (MNXM163798; keggC:C21351), C15H22N2O15P2, charge 0, SMILES CC1=CN([C@H]2C[C@H](O)[C@@H](COP(=O)(O)OP(=O)(O)O[C@H]3OCC(=O)[C@H](O)[C@H]3O)O2)C(=O)NC1=O
- H(+) (MNXM1; mnx:PROTON), H, charge 1, SMILES [H+]
- dTDP-D-glucuronate (MNXM737541; keggC:C06017), C16H24N2O17P2, charge 0, SMILES CC1=CN([C@H]2C[C@H](O)[C@@H](COP(=O)(O)OP(=O)(O)O[C@H]3O[C@H](C(=O)O)[C@@H](O)[C@H](O)[C@H]3O)O2)C(=O)NC1=O
- NAD(+) (MNXM8; chebi:57540), C21H26N7O14P2, charge -1, SMILES NC(=O)C1=CC=C[N+]([C@@H]2O[C@H](COP(=O)([O-])OP(=O)([O-])OC[C@H]3O[C@@H](N4C=NC5=C4N=CN=C5N)[C@H](O)[C@@H]3O)[C@@H](O)[C@H]2O)=C1
EC numbers: 1.1.1.-

The same reaction in each source database:
- KEGG R11472 (dTDP-D-glucuronate:NAD+ oxidoreductase (decarboxylating)): dTDP-D-glucuronate + NAD+ <=> dTDP-4-oxo-alpha-D-xylose + CO2 + NADH + H+
